Glucose metabolism and generation of NADPH in the cumulus cell and oocyte
DHEA-Mediated Inhibition of the Pentose Phosphate Pathway Alters Oocyte Lipid Metabolism in Mice. Patricia T. Jimenez, et al. Endocrinology. 2013 Dec;154(12):4835-4844. PMC3836065, F1

Glucose metabolism and generation of NADPH in the cumulus cell and oocyte. The pentose phosphate pathway metabolizes glucose to produce ribose-5-phosphate for DNA synthesis and NADPH for reduction, fatty acid synthesis, and cholesterol and steroid hormone production. When the rate-limiting enzyme of the pentose phosphate pathway, G6PDH, is inhibited by DHEA, a greater amount of glucose is shunted to glycolysis, leading to ATP and citrate production. Citrate is converted in the TCA cycle to malate to produce NADPH to support lipid synthesis in hormone-dependent tissues such as the oocyte. G6PDH, glucose-6-phosphate dehydrogenase.
